MNXR120085: reaction in the MetaNetX namespace

Reaction: NADH (MNXM10) + H(+) (MNXM1) + all-trans-(3S,3'S)-astaxanthin (MNXM4475) + O2 (MNXM735438) = (2R,3S,3'S)-2,3,3'-Trihydroxy-beta,beta-carotene-4,4'-dione (MNXM147727) + NAD(+) (MNXM8) + H2O (WATER)
Mass and charge balanced.
EC numbers: 1.14.13

The same reaction in each source database:
- MetaCyc RXN-16436: (3S,3'S)-astaxanthin + NADH + H+ + dioxygen => 2-hydroxyastaxanthin + NAD+ + H2O
- ModelSEED rxn45362: NADH + O2 + H+ + 3,3'-dihydroxy-4,4'-diketo-beta,beta-carotene = H2O + NAD + 2-hydroxyastaxanthin
